MNXR109109: phenylacetyl-CoA:L-glutamine alpha-N-phenylacetyltransferase

Reaction: H(+) + 4-hydroxyphenylacetyl-CoA + L-glutamate = CoA + N-4-hydroxyphenylacetylglutamic acid
Mass and charge balanced.
EC numbers: 2.3.1.14 (glutamine N-phenylacetyltransferase)

The same reaction in each source database:
- KEGG R04776 (phenylacetyl-CoA:L-glutamine alpha-N-phenylacetyltransferase): L-Glutamate + 4-Hydroxyphenylacetyl-CoA <=> CoA + 4-Hydroxyphenylacetylglutamic acid
- ModelSEED rxn03267 (Phenylacetyl-CoA:L-glutamine alpha-N-phenylacetyltransferase; R04776): L-Glutamate + 4-Hydroxyphenylacetyl-CoA = CoA + H+ + p-Hydroxyphenylacetylglutamate
